A biochemical reaction

[Equation]
2 Raffinose <=> G01504 + Sucrose

The reaction described above: raffinose:raffinose alpha-D-galactosyltransferase
KEGG reaction R06139

[Enzymes]
- raffinose---raffinose alpha-galactosyltransferase (EC 2.4.1.166)

[Comment]
- Same as: R00039
